MNXR201349: reaction in the MetaNetX namespace

Reaction: reduced [NADPH--hemoprotein reductase] (MNXM1090405) + cholestanol (MNXM731143) + O2 (MNXM735438) = oxidized [NADPH--hemoprotein reductase] (MNXM1090406) + (22S)-22-hydroxycholestanol (MNXM1375938) + H2O (WATER)
Not balanced or not checked.

The same reaction in each source database:
- Rhea 69871: cholestanol + reduced [NADPH--hemoprotein reductase] + O2 = (22S)-22-hydroxycholestanol + oxidized [NADPH--hemoprotein reductase] + H2O + H(+)
